Organism: Halorhodospira halophila (strain DSM 244 / SL1) (Ectothiorhodospira halophila (strain DSM 244 / SL1))

Member: tRNA (guanine-N(7)-)-methyltransferase, gene trmB (Hhal_2398), UniProt A1WZP9, EC 2.1.1.33
  guanosine(46) in tRNA + S-adenosyl-L-methionine = N(7)-methylguanosine(46) in tRNA + S-adenosyl-L-homocysteine [RHEA:42708]
  Evidence for the pathway: by sequence model

Pathway: N(7)-methylguanine-tRNA biosynthesis (trna modification) in Halorhodospira halophila (strain DSM 244 / SL1) (Ectothiorhodospira halophila (strain DSM 244 / SL1)).
